Curated chemical-gene interactions, Comparative Toxicogenomics Database
Organism: organism not stated

The compound results in decreased activity of protein:
- PIK3CA, PIK3CB, PIK3CD (PMID 22653967)

Effects on cell and tissue processes:
- the compound results in increased negative regulation of phosphatidylinositol 3-kinase activity (PMID 30703376)

Compound: NVP-BKM120 (MeSH C571178)
